Relations between molecules in a Homo sapiens pathway from NetPath.
Pathway Commons derived these pairs by rule from the database's reactions. Any PMIDs belong to those reactions, and may not test the pair.

- CAPN1 changes the state of NFKBIA [PMID 15955824].
- IKBKB changes the state of NFKBIA [PMID 7479976, 7739562, 7796813, 7878466, 8550590, 8601309 and 151 more].
- MAP2K7 changes the state of MAPK8 [PMID 7839144, 8137421, 8878481, 9162092, 9312068, 9362518 and 250 more].
- MAPK8 changes the state of JUN [PMID 1496019, 1922387, 7600582, 7652575, 7737130, 7744008 and 198 more].
- TRAF6 changes the state of FHL2 [PMID 18768464].
- IKBKB controls phosphorylation of NFKBIA [PMID 7479976, 7739562, 7796813, 7878466, 8550590, 8601309 and 144 more].
- MAP2K7 controls phosphorylation of MAPK8 [PMID 7839144, 8137421, 8878481, 9162092, 9312068, 9362518 and 249 more]; MAPK9 [PMID 8878481, 9162092, 9362518, 10318845, 10748139, 11062067 and 94 more].
- MAP3K7 controls phosphorylation of MAP2K6 [PMID 8533096, 8622669, 8663074, 8974401, 9362518, 9564042 and 29 more].
- MAPK14 controls phosphorylation of ATF2 [PMID 7535770, 7737129, 7737130, 7824938, 7839144, 9763608 and 84 more]; MITF [PMID 11792706]; NFATC1 [PMID 10652349, 15304486, 24863062].
- MAPK8 controls phosphorylation of JUN [PMID 1496019, 1922387, 7600582, 7652575, 7737130, 7744008 and 188 more].
- SRC controls phosphorylation of ABL1 [PMID 10635328, 11847100, 16076903, 16787943, 22975324, 32393599].
- Found in complexes with one another: CBL, PIK3R1, PIK3R2, TRAF6 [PMID 9489702, 11071869].
- Found in complexes with one another: MAP3K7, TAB1, TAB2, TRAF6 [PMID 11460167, 12242293, 12620219, 14687659, 14743216, 15125833 and 4 more].
- Found in complexes with one another: TRAF1, TRAF3, TRAF6.
- Found in complexes with one another: CYLD, TRAF6.
- Found in complexes with one another: FHL2, TRAF6.
- Found in complexes with one another: SRC, TRAF6 [PMID 10635328].
- Found in complexes with one another: GAB2, PTPN6, TNFRSF11A.
- Found in complexes with one another: TNFRSF11A, TNFSF11.
- Each of ATP6V1E1, HSP90AA1 interacts with TRAF6 [PMID 16196101].
- CBL interacts with TNFRSF11A [PMID 11406619]; TRAF6 [PMID 11406619, 31123462].
- Each of CBLB, PIK3R1, PIK3R2 interacts with TNFRSF11A [PMID 11406619].
- CYLD interacts with SQSTM1 [PMID 18382763, 19201866, 32453962].
- FCAR interacts with FCGR3A, FCGR3B, OSCAR, PILRA [PMID 15085135].
- FHL2 interacts with RUNX1 [PMID 18768464]; TNFRSF11A [PMID 16184196]; TRAF6 [PMID 16184196, 18768464].
- GAB2 interacts with LYN [PMID 11971018, 19171907]; PLCG2 [PMID 12135708, 17053833]; TNFRSF11A [PMID 15750601, 17053833].
- Each of HSPA5, HSPA8 interacts with TRAF6 [PMID 14743216, 16196101].
- IKBKB interacts with IKBKG [PMID 9751060, 10968790, 10980203, 11057907, 11864612, 11971985 and 91 more].
- LYN interacts with PTPN6 [PMID 10574931, 10871605, 19171907, 22624718]; SYK [PMID 7831290, 8666899, 10469124, 19285079]; TNFRSF11A [PMID 19171907].
- MAP3K7 interacts with TNFRSF11A [PMID 11809792]; TRAF6 [PMID 10094049, 10882101, 10921914, 11259596, 11518704, 11809792 and 32 more].
- MAPK14 interacts with NFATC1 [PMID 15304486].
- MITF interacts with PSMD14 [PMID 20058232]; SMARCA4 [PMID 17403683].
- NFATC1 interacts with SPI1 [PMID 15304486].
- PTPN6 interacts with TRAF6 [PMID 14500659, 31942069].
- RUNX1 interacts with TRAF6 [PMID 18768464].
- SIRPB1 interacts with TYROBP [PMID 10604985, 10940905, 15085135].
- SQSTM1 interacts with TRAF6 [PMID 10747026, 14960283, 15340068, 15870274, 16874300, 17389358 and 16 more].
- SRC interacts with TNFRSF11A [PMID 10635328]; TRAF1 [PMID 10635328, 15707590]; TRAF3 [PMID 10635328, 19419966]; TRAF6 [PMID 10635328, 22447928, 29545793].
- TAB1 interacts with TNFRSF11A [PMID 11809792]; TRAF6 [PMID 10094049, 10882101, 11518704, 11847341, 12242293, 19112497 and 3 more].
- TAB2 interacts with TNFRSF11A [PMID 11809792].
- TNFRSF11A interacts with TNFRSF11B [PMID 14741739, 23333834]; TNFSF11 [PMID 9367155, 9520411, 10080918, 14741739, 20483727, 22664871]; TRAF1, TRAF3 [PMID 9774460, 9852070, 10025951, 10635328]; TRAF2 [PMID 9685412, 9774460, 9852070, 10025951, 10075662, 17544369 and 1 more]; TRAF5 [PMID 9685412, 9774460, 9852070, 10075662, 17544369]; TRAF6 [PMID 9685412, 9774460, 9852070, 10025951, 10075662, 10635328 and 9 more]; VAV3 [PMID 19258703, 27507811].
- TNFRSF11B interacts with TNFSF11 [PMID 9520411, 9568710, 10225954, 12221720, 14741739, 17530461 and 1 more].
- TREM2 interacts with TYROBP [PMID 11602640, 12080485, 15085135, 28490631].

Genes (55): ABL1, ATF2, ATP6V1E1, CAPN1, CBL, CBLB, CYLD, FCAR, FCGR3A, FCGR3B, FHL2, GAB2, HSP90AA1, HSPA5, HSPA8, IKBKB, IKBKG, JUN, LYN, MAP2K6, MAP2K7, MAP3K7, MAPK14, MAPK8, MAPK9, MITF, NFATC1, NFKBIA, OSCAR, PIK3R1, PIK3R2, PILRA, PLCG2, PSMD14, PTPN6, RUNX1, SIRPB1, SMARCA4, SPI1, SQSTM1, SRC, SYK, TAB1, TAB2, TNFRSF11A, TNFRSF11B, TNFSF11, TRAF1, TRAF2, TRAF3, TRAF5, TRAF6, TREM2, TYROBP, VAV3

Pathway: RANKL